# CD248
Organism: Homo sapiens
Protein name: Endosialin

Receptors in cell-cell communication lists:
- IL6R (Interleukin-6 receptor subunit alpha): listed by CellPhoneDB v5, ICELLNET v2; ligand-receptor; Cytokine; PMID 35922511